# heat shock transcription factor 3
KEGG ortholog K09416
Symbol: HSF3

Functional classification
* KEGG Orthology (KO) > Brite Hierarchies > Protein families: genetic information processing > Transcription factors
* Transcription factors > Eukaryotic type > Helix-turn-helix > Heat shock factors

Genes in model organisms
* Mus musculus (house mouse): Hsf3
* Rattus norvegicus (rat): Hsf3

References
* Fujimoto M et al. A novel mouse HSF3 has the potential to activate nonclassical heat-shock genes during heat shock. Mol Biol Cell 21:106-16 (2010) PMID:19864465
